Curated chemical-gene interactions, Comparative Toxicogenomics Database
Organism: Rattus norvegicus

Interactions in context:
- the compound inhibits the reaction [Cadmium results in increased expression of FSHB protein] (PMID 23193971)
- the compound inhibits the reaction [Cadmium results in increased expression of GGT1 protein] (PMID 23193971)
- the compound inhibits the reaction [Cadmium results in increased expression of LHB protein] (PMID 23193971)
- the compound inhibits the reaction [Cadmium results in increased expression of SHBG protein] (PMID 23193971)

Effects on cell and tissue processes:
- the compound inhibits the reaction [Cadmium results in increased detection of oxidative stress], in Testis (PMID 23193971)

Compound: Pectins (MeSH D010368)
